Reduction, Testosterone synthesis in Leydig cells leads to Decrease, circulating testosterone levels
Key event relationship 2125, AOP-Wiki
Upstream event: Reduction, Testosterone synthesis in Leydig cells
Downstream event: Decrease, circulating testosterone levels

Taxa (evidence): rat (high), human (high), mice (moderate)

Part of:
- PPARα activation in utero leading to impaired fertility in males (AOP 18)
- PPARα activation leading to impaired fertility in adult male rodents (AOP 51)
- Glucocorticoid Receptor (GR) Mediated Adult Leydig Cell Dysfunction Leading to Decreased Male Fertility (AOP 64)

Description:
Impairment of testosterone production in testes directly impacts on testosterone levels.

Biological plausibility:
Within the testes, steroid synthesis takes place within the mitochondria of Leydig cells. Testosterone production by Leydig cells is primarily under the control of LH. LH indirectly stimulates the transfer of cholesterol into the mitochondrial matrix to cholesterol side-chain cleavage cytochrome P450 (P450scc, CYP11A), which converts cholesterol to pregnenolone. Pregnenolone diffuses to the smooth endoplasmic reticulum where it is further metabolized to testosterone via the actions of 3β-hydroxysteroid dehydrogenase Δ5-Δ4-isomerase (3β-HSD), 17α-hydroxylase/C17-20 lyase (P450c17, CYP17), and 17β-hydroxysteroid dehydrogenase type III (17HSD3). For review see (Payne & Hales, 2013). Therefore, inhibition or impairment of the testosterone production directly impacts on the levels of testosterone.

Empirical evidence:
There is evidence from experimental work that demonstrates a coordinated, dose-dependent reduction in the production of testosterone and consecutive reduction of testosterone levels in foetal testes and in serum, see Table 1.
| | | KE: testosterone synthesis, reduction | KE: testosterone, reduction | |
Compound | Species | Effect level | | | Details | References
Phthalates (DEHP) | rat | LOEL =300 mg/kg/day | testicular testosterone production, reduction (ex vivo) | testicular testosterone levels, reduction, no change plasma testosterone | testosterone levels at GD 21 in male rat fetuses exposed to 0, 10, 30, 100, or 300 mg /kg bw/day from GD 7 to GD 21 testicular testosterone production ex vivo | (Borch, Metzdorff, Vinggaard, Brokken, & Dalgaard, 2006)
Phthalates (DBP) | rat | LOEL =50 mg/kg/day | | testicular testosterone levels, reduction, | Testicular testosterone was reduced >50 mg/kg/day | (Shultz, 2001)
Phthalates (DEHP) | rat | LOEL=300 mg/kg/day | fetal testicular testosterone production, reduction | | | (Borch, Ladefoged, Hass, & Vinggaard, 2004)
Phthalates (DEHP) | rat | LOEL=300 mg/kg/day | | testicular testosterone levels, reduction, | | (Borch et al., 2004)
Phthalates (DEHP) | rat | LOEL=300 mg/kg/day | | No change plasma testosterone | | (Borch et al., 2004)
Phthalates (DEHP) | rat | LOEL=100 mg/kg/day | | Serum testosterone levels, reduction, | | (Akingbemi, 2001)
Phthalates (DEHP) | rat | LOEL=750 mg /kg /day | | testicular testosterone levels, reduction, by 60 – 85% | | (Parks, 2000)
Phthalates (DEHP) | rat | LOEL=750 mg /kg/day | | testosterone levels, reduction, fetuses on GD 17 (71% lower than controls) and 18 (47% lower than controls) | | (Parks, 2000)
Phthalates (DEHP) | rat | LOEL=750mg/kg/day | ex vivo testosterone production, reduction by 50% | | | (Wilson et al., 2004)
Phthalates (DEHP) | rat | LOEL=234 mg/kg/day | | serum testosterone levels, reduction, | | (Culty et al., 2008)
Phthalates (DEHP) | rat | LOEL=1250 mg/kg/day | ex vivo foetal testicular production | | | (Culty et al., 2008)
Phthalates (DEHP) | rat | ED50=444,2 mg/kg/day | ex vivo foetal testicular production, reduction | | | (Hannas et al., 2012)
Phthalates (DHP) | rat | ED50=75.25 mg/kg/day | ex vivo foetal testicular production, reduction | | | (Hannas et al., 2012)
Table 1. Summary table for empirical support for this KER. ED50 - half maximal effective concentration, LOEL- lowest observed effect level, Dibutyl phthalate (DBP), Bis(2-ethylhexyl) phthalate (DEHP), Dihexyl Phthalate (DHP).

Taxonomic applicability:
See Table 1.

References:
Akingbemi, B. T. 2001. “Modulation of Rat Leydig Cell Steroidogenic Function by Di(2-Ethylhexyl)Phthalate.” Biology of Reproduction 65 (4) (October 1): 1252–1259. doi:10.1095/biolreprod65.4.1252.
Borch, Julie, Ole Ladefoged, Ulla Hass, and Anne Marie Vinggaard. 2004. “Steroidogenesis in Fetal Male Rats Is Reduced by DEHP and DINP, but Endocrine Effects of DEHP Are Not Modulated by DEHA in Fetal, Prepubertal and Adult Male Rats.” Reproductive Toxicology (Elmsford, N.Y.) 18 (1): 53–61. doi:10.1016/j.reprotox.2003.10.011.
Borch, Julie, Stine Broeng Metzdorff, Anne Marie Vinggaard, Leon Brokken, and Majken Dalgaard. 2006. “Mechanisms Underlying the Anti-Androgenic Effects of Diethylhexyl Phthalate in Fetal Rat Testis.” Toxicology 223 (1-2) (June 1): 144–55. doi:10.1016/j.tox.2006.03.015.
Culty, Martine, Raphael Thuillier, Wenping Li, Yan Wang, Daniel B Martinez-Arguelles, Carolina Gesteira Benjamin, Kostantinos M Triantafilou, Barry R Zirkin, and Vassilios Papadopoulos. 2008. “In Utero Exposure to Di-(2-Ethylhexyl) Phthalate Exerts Both Short-Term and Long-Lasting Suppressive Effects on Testosterone Production in the Rat.” Biology of Reproduction 78 (6) (June): 1018–28. doi:10.1095/biolreprod.107.065649.
Hannas, Bethany R, Christy S Lambright, Johnathan Furr, Nicola Evans, Paul M D Foster, Earl L Gray, and Vickie S Wilson. 2012. “Genomic Biomarkers of Phthalate-Induced Male Reproductive Developmental Toxicity: A Targeted RT-PCR Array Approach for Defining Relative Potency.” Toxicological Sciences : An Official Journal of the Society of Toxicology 125 (2) (February): 544–57. doi:10.1093/toxsci/kfr315.
Parks, L. G. 2000. “The Plasticizer Diethylhexyl Phthalate Induces Malformations by Decreasing Fetal Testosterone Synthesis during Sexual Differentiation in the Male Rat.” Toxicological Sciences 58 (2) (December 1): 339–349. doi:10.1093/toxsci/58.2.339.
Shultz, V. D. 2001. “Altered Gene Profiles in Fetal Rat Testes after in Utero Exposure to Di(n-Butyl) Phthalate.” Toxicological Sciences 64 (2) (December 1): 233–242. doi:10.1093/toxsci/64.2.233.
Wilson, Vickie S., Christy Lambright, Johnathan Furr, Joseph Ostby, Carmen Wood, Gary Held, and L.Earl Gray. 2004. “Phthalate Ester-Induced Gubernacular Lesions Are Associated with Reduced insl3 Gene Expression in the Fetal Rat Testis.” Toxicology Letters 146 (3) (February): 207–215. doi:10.1016/j.toxlet.2003.09.012.